NR3C2-UBC9-SRC-1 complex

Organism: Homo sapiens

Subunits
Nuclear receptor coactivator 1 (NCOA1, UniProt Q15788), EC 2.3.1.48. Nuclear receptor coactivator that directly binds nuclear receptors and stimulates the transcriptional activities in a hormone-dependent fashion. Involved in the coactivation of different nuclear receptors, such as for steroids (PGR, GR and ER), retinoids (RXRs), thyroid hormone (TRs) and prostanoids (PPARs). Also involved in coactivation mediated by STAT3, STAT5A, STAT5B and STAT6 transcription factors. Displays histone acetyltransferase activity toward H3 and H4; the relevance of such activity remains however unclear. Plays a central role in creating multisubunit coactivator complexes that act via remodeling of chromatin, and possibly acts by participating in both chromatin remodeling and recruitment of general transcription factors. Required with NCOA2 to control energy balance between white and brown adipose tissues. Required for mediating steroid hormone response. Isoform 2 has a higher thyroid hormone-dependent transactivation activity than isoform 1 and isoform 3.
Mineralocorticoid receptor (NR3C2, UniProt P08235). Receptor for both mineralocorticoids (MC) such as aldosterone and glucocorticoids (GC) such as corticosterone or cortisol. Binds to mineralocorticoid response elements (MRE) and transactivates target genes. The effect of MC is to increase ion and water transport and thus raise extracellular fluid volume and blood pressure and lower potassium levels
SUMO-conjugating enzyme UBC9 (UBE2I, UniProt P63279), EC 6.3.2.-. Accepts the ubiquitin-like proteins SUMO1, SUMO2, SUMO3 and SUMO4 from the UBLE1A-UBLE1B E1 complex and catalyzes their covalent attachment to other proteins with the help of an E3 ligase such as RANBP2 or CBX4. Can catalyze the formation of poly-SUMO chains. Necessary for sumoylation of FOXL2 and KAT5. Essential for nuclear architecture and chromosome segregation.